Organism: Homo sapiens

Steps (the source gives no order; links and order are inferred where one step's product is used by another):

Step 1. Transport
Inputs: NOGGIN [extracellular region]
Outputs: NOGGIN [cytoplasm]
Leads to: step 4

Step 2. Complex assembly
Inputs: BMP [extracellular region] + BMPR-II/ALK3
Outputs: BMP/BMPR-II/ALK3
Where:
  BMP = any of BMP-7 (BMP7), BMP-2 (BMP2), BMP-5 (BMP5), BMP-10 (BMP10), BMP-4 (BMP4)
  BMPR-II/ALK3 = complex of ALK3 (BMPR1A), BMPR-II (BMPR2)
  BMP/BMPR-II/ALK3 = complex of ALK3 (BMPR1A), BMPR-II (BMPR2), BMP
Leads to: step 4

Step 3. Transport
Inputs: CHORDIN (CHRD) [extracellular region]
Outputs: CHORDIN (CHRD) [cytoplasm]
Leads to: step 4

Step 4.
Inputs: ATF-2/CSX/GATA4
Outputs: ATF-2/CSX/GATA4 {active}
Takes place in: cytoplasm
Enzyme or catalyst: BMP/BMPR-II/ALK3
Inhibited by: CHORDIN (CHRD) | NOGGIN
Where:
  ATF-2/CSX/GATA4 = complex of CSX (NKX2-5), GATA4, ATF-2 (ATF2)
  ATF-2/CSX/GATA4 {active} = complex of CSX (NKX2-5), GATA4, ATF-2 (ATF2)
Leads to: step 7

Step 5.
Inputs: ATF-2/CSX/GATA4
Outputs: ATF-2/CSX/GATA4 {active}
Takes place in: cytoplasm
Enzyme or catalyst: TAK1 (MAP3K7) {active}
Leads to: step 7

Step 6.
Inputs: ATF-2/CSX/GATA4
Outputs: ATF-2/CSX/GATA4 {active}
Takes place in: cytoplasm
Enzyme or catalyst: SMAD
Where:
  SMAD = any of SMAD4, SMAD8, SMAD5, SMAD1, SMAD6
Leads to: step 7

Step 7. Transport
Inputs: ATF-2/CSX/GATA4 {active} [cytoplasm]
Outputs: ATF-2/CSX/GATA4 {active} [nucleus]
Leads to: step 8

Step 8. Complex assembly
Inputs: ATF-2/CSX/GATA4 {active}
Outputs: ATF-2 (ATF2) {active} + CSX/GATA4 {active}
Takes place in: nucleus
Where:
  CSX/GATA4 {active} = complex of CSX (NKX2-5), GATA4
Leads to: step 9, step 10, step 11, step 12, step 13

Step 9. Gene expression
Product: MEF2 polypeptide C (MEF2C)
Activated by: CSX/GATA4 {active} [nucleus]
Leads to: cell differentiation

Step 10. Gene expression
Product: MLC2v (MYL2)
Activated by: CSX/GATA4 {active} [nucleus]
Leads to: cell differentiation

Step 11. Gene expression
Product: BNP (NPPB)
Activated by: ATF-2 (ATF2) {active} [nucleus]
Leads to: cell differentiation

Step 12. Gene expression
Product: RFC1
Activated by: ATF-2 (ATF2) {active} [nucleus]
Leads to: cell differentiation

Step 13. Gene expression
Product: ANP (NPPA)
Activated by: ATF-2 (ATF2) {active} [nucleus]
Leads to: cell differentiation

Step 14. Transport
Inputs: TGF-beta [cytoplasm]
Outputs: TGF-beta [extracellular region]
Where:
  TGF-beta = any of TGF-beta2 (TGFB2), TGF-beta1 (TGFB1), TGF-beta3 (TGFB3)
Leads to: step 15

Step 15. Complex assembly
Inputs: TGF-beta [extracellular region] + T-beta-R-II (TGFBR2) + TGF-beta-RI (TGFBR1)
Outputs: TGF-beta/TGF-beta-R1/TGF-beta-R2
Where:
  TGF-beta/TGF-beta-R1/TGF-beta-R2 = complex of T-beta-R-II (TGFBR2), TGF-beta-RI (TGFBR1), TGF-beta

Step 16.
Inputs: SMAD
Outputs: SMAD {inactive}
Enzyme or catalyst: SMAD6
Where:
  SMAD {inactive} = any of SMAD4, SMAD8, SMAD5, SMAD1, SMAD6

Members (27): ATF2, BMP10, BMP2, BMP4, BMP5, BMP7, BMPR1A, BMPR2, CHRD, GATA4, MAP3K7, MEF2C, MYL2, NKX2-5, NOG, NPPA, NPPB, RFC1, SMAD1, SMAD4, SMAD5, SMAD6, TGFB1, TGFB2, TGFB3, TGFBR1, TGFBR2

Pathway: alk in cardiac myocytes
BioCarta (as imported by the Pathway Interaction Database) alkpathway

Outcomes:
- cell differentiation: activated by: MEF2 polypeptide C (MEF2C)
- cell differentiation: activated by: MLC2v (MYL2)
- cell differentiation: activated by: BNP (NPPB)
- cell differentiation: activated by: ANP (NPPA)
- cell differentiation: activated by: RFC1